Pathway figure: Schematic diagram summarizing metabolic engineering strategies for fatty acid ethyl esters (FAEE) production in engineered Yarrowia lipolytica using monoculture and coculture cultivation
Paper: Sustainable production of FAEE biodiesel using the oleaginous yeast Yarrowia lipolytica . Aiqun Yu, et al. Microbiologyopen. 2020 Jul;9(7):e1051. PMC7349176, F1

Caption: Schematic diagram summarizing metabolic engineering strategies for fatty acid ethyl esters (FAEE) production in engineered Yarrowia lipolytica using monoculture and coculture cultivation. The reconstructed biosynthesis pathway for endogenous ethanol production was constructed in Y. lipolytica Po1g via co‐overexpression of two heterologous enzymes pyruvate decarboxylase (Pdc1p) and alcohol dehydrogenase (Adh1p) from Saccharomyces cerevisiae S288C, one native glyceraldehyde‐3‐phosphate dehydrogenase (GAPDH) from Y. lipolytica Po1g for NADH regeneration. Wax ester synthases from Marinobacter aquaeolei VT8 (MaWS1) and Marinobacter hydrocarbonoclasticus DSM 8798 (MhWS) were then introduced into Y. lipolytica, respectively, for FAEE production in the monoculture of Y. lipolytica. Homologous and heterologous enzymes are shown in blue and purple, respectively. Solid lines indicate the single‐step reactions of FAEE synthesis in Y. lipolytica, and the multi‐step reaction is shown with the dashed line. The FAEE titers in the engineered Y. lipolytica strains could be further improved when cocultured with the yeast S. cerevisiae that could provide ethanol as a substrate for FAEE production
